Flot2 (MGI:MGI:103309)
GO-CAM causal activity model. Organism: Mus musculus.

Other statements:
- Flot2 (located in acrosomal membrane (part of sperm)) [PMID 19144954]
- Flot2 (located in caveola) [PMID 9153235]
- Flot2 (located in membrane raft (part of lung; part of endothelial cell)) [PMID 17416589]
- Flot2 (located in membrane raft) [PMID 12927782]
- Flot2 (located in membrane) [PMID 15886206]
- Flot2 (part of flotillin complex) [PMID 17600709]